Aflatoxin B1 dialdehyde <=> 1,2,3,4-Tetrahydro-alpha,7-dihydroxy-beta-(hydroxymethyl)-9-methoxy-3,4-dioxocyclopenta[c][1]benzopyran-6-propanal
KEGG reaction R09412

Equation:
Aflatoxin B1 dialdehyde <=> 1,2,3,4-Tetrahydro-alpha,7-dihydroxy-beta-(hydroxymethyl)-9-methoxy-3,4-dioxocyclopenta[c][1]benzopyran-6-propanal

Compounds:
Aflatoxin B1 dialdehyde (C19589, C17H14O8)
1,2,3,4-Tetrahydro-alpha,7-dihydroxy-beta-(hydroxymethyl)-9-methoxy-3,4-dioxocyclopenta[c][1]benzopyran-6-propanal (C19591, C17H16O8)

Substrate-product pairs:
Aflatoxin B1 dialdehyde / 1,2,3,4-Tetrahydro-alpha,7-dihydroxy-beta-(hydroxymethyl)-9-methoxy-3,4-dioxocyclopenta[c][1]benzopyran-6-propanal (RC00099)

Pathways:
Metabolism of xenobiotics by cytochrome P450 (map00980)

Orthologs:
aflatoxin B1 aldehyde reductase (AKR7, K15303): human AKR7A3, AKR7L, AKR7A2

Comment:
aflatoxin B1-aldehyde reductase; AKR7A2/3
